Pathway figure: Biosynthesis pathway of carotenoids in L
Paper: Integrated Multi-Omics Analysis Reveals Glycosylation Involving 2-O-β-D-Glucopyranosyl-L-Ascorbic Acid Biosynthesis in Lycium barbarum. Jiabin Huang, et al. Int J Mol Sci. 2025 Feb;26(4). PMC11855784, F3
Automatic matches of the figure's words to Homo sapiens gene names (unchecked): CTSL, NLN, CNOT11, RUNX2, DIXDC1

Caption: Biosynthesis pathway of carotenoids in L. barbarum. The color scale from purple to orange of the heatmaps below genes refers to the gene expression value from low to high. Heatmaps below the compounds indicate their relative quantification in different tissues, with content ranging from low (blue) to high (red). The double solid arrow represents multiple reaction steps. PSY, phytoene synthase; PDS, phytoene desaturases; ZISO, ζ-carotene isomerase; ZDS, ζ-carotene desaturases; CRTISO, carotenoid isomerase; LCYb, lycopene β-cyclase; LCYe, lycopene ε-cyclase; BCH, non-heme carotene hydroxylases; ZEP, zeaxanthin epoxidase; VDE, violaxanthin de-epoxidase; CCO, carotenoid cleavage oxygenase; CCD, carotenoid cleavage dioxygenase; NCED, 9-cis-epoxycarotenoid dioxygenase
